CDP-diacylglycerol--glycerol-3-phosphate 3-phosphatidyltransferase, mitochondrial (gene PGS1, UniProt Q2KJ28, BMDBP00078) (part 3 of 16)

Organism: Bos taurus

Pathways
Cardiolipin Biosynthesis CL(16:0/22:5(7Z,10Z,13Z,16Z,19Z)/22:5(4Z,7Z,10Z,13Z,16Z)/22:5(4Z,7Z,10Z,13Z,16Z)) (SMP0077632); Cardiolipin Biosynthesis CL(16:0/22:5(7Z,10Z,13Z,16Z,19Z)/22:5(4Z,7Z,10Z,13Z,16Z)/22:5(7Z,10Z,13Z,16Z,19Z)) (SMP0077633); Cardiolipin Biosynthesis CL(16:0/22:5(7Z,10Z,13Z,16Z,19Z)/22:5(4Z,7Z,10Z,13Z,16Z)/22:6(4Z,7Z,10Z,13Z,16Z,19Z)) (SMP0077634); Cardiolipin Biosynthesis CL(16:0/22:5(7Z,10Z,13Z,16Z,19Z)/22:5(7Z,10Z,13Z,16Z,19Z)/16:0) (SMP0077635); Cardiolipin Biosynthesis CL(16:0/22:5(7Z,10Z,13Z,16Z,19Z)/22:5(7Z,10Z,13Z,16Z,19Z)/16:1(9Z)) (SMP0077636); Cardiolipin Biosynthesis CL(16:0/22:5(7Z,10Z,13Z,16Z,19Z)/22:5(7Z,10Z,13Z,16Z,19Z)/18:0) (SMP0077637); Cardiolipin Biosynthesis CL(16:0/22:5(7Z,10Z,13Z,16Z,19Z)/22:5(7Z,10Z,13Z,16Z,19Z)/18:1(11Z)) (SMP0077638); Cardiolipin Biosynthesis CL(16:0/22:5(7Z,10Z,13Z,16Z,19Z)/22:5(7Z,10Z,13Z,16Z,19Z)/18:1(9Z)) (SMP0077639); Cardiolipin Biosynthesis CL(16:0/22:5(7Z,10Z,13Z,16Z,19Z)/22:5(7Z,10Z,13Z,16Z,19Z)/18:2(9Z,12Z)) (SMP0077640); Cardiolipin Biosynthesis CL(16:0/22:5(7Z,10Z,13Z,16Z,19Z)/22:5(7Z,10Z,13Z,16Z,19Z)/20:4(5Z,8Z,11Z,14Z)) (SMP0077641); Cardiolipin Biosynthesis CL(16:0/22:5(7Z,10Z,13Z,16Z,19Z)/22:5(7Z,10Z,13Z,16Z,19Z)/22:5(4Z,7Z,10Z,13Z,16Z)) (SMP0077642); Cardiolipin Biosynthesis CL(16:0/22:5(7Z,10Z,13Z,16Z,19Z)/22:5(7Z,10Z,13Z,16Z,19Z)/22:5(7Z,10Z,13Z,16Z,19Z)) (SMP0077643); Cardiolipin Biosynthesis CL(16:0/22:5(7Z,10Z,13Z,16Z,19Z)/22:5(7Z,10Z,13Z,16Z,19Z)/22:6(4Z,7Z,10Z,13Z,16Z,19Z)) (SMP0077644); Cardiolipin Biosynthesis CL(16:0/22:5(7Z,10Z,13Z,16Z,19Z)/22:6(4Z,7Z,10Z,13Z,16Z,19Z)/16:0) (SMP0077645); Cardiolipin Biosynthesis CL(16:0/22:5(7Z,10Z,13Z,16Z,19Z)/22:6(4Z,7Z,10Z,13Z,16Z,19Z)/22:5(4Z,7Z,10Z,13Z,16Z)) (SMP0077646); Cardiolipin Biosynthesis CL(16:0/22:5(7Z,10Z,13Z,16Z,19Z)/22:6(4Z,7Z,10Z,13Z,16Z,19Z)/22:5(7Z,10Z,13Z,16Z,19Z)) (SMP0077647); Cardiolipin Biosynthesis CL(16:0/22:5(7Z,10Z,13Z,16Z,19Z)/22:6(4Z,7Z,10Z,13Z,16Z,19Z)/22:6(4Z,7Z,10Z,13Z,16Z,19Z)) (SMP0077648); Cardiolipin Biosynthesis CL(16:0/22:6(4Z,7Z,10Z,13Z,16Z,19Z)/16:0/22:6(4Z,7Z,10Z,13Z,16Z,19Z)) (SMP0077649); Cardiolipin Biosynthesis CL(16:0/22:6(4Z,7Z,10Z,13Z,16Z,19Z)/16:1(9Z)/16:0) (SMP0077650); Cardiolipin Biosynthesis CL(16:0/22:6(4Z,7Z,10Z,13Z,16Z,19Z)/16:1(9Z)/16:1(9Z)) (SMP0077651); Cardiolipin Biosynthesis CL(16:0/22:6(4Z,7Z,10Z,13Z,16Z,19Z)/16:1(9Z)/22:6(4Z,7Z,10Z,13Z,16Z,19Z)) (SMP0077652); Cardiolipin Biosynthesis CL(16:0/22:6(4Z,7Z,10Z,13Z,16Z,19Z)/18:0/16:0) (SMP0077653); Cardiolipin Biosynthesis CL(16:0/22:6(4Z,7Z,10Z,13Z,16Z,19Z)/18:0/18:0) (SMP0077654); Cardiolipin Biosynthesis CL(16:0/22:6(4Z,7Z,10Z,13Z,16Z,19Z)/18:0/22:6(4Z,7Z,10Z,13Z,16Z,19Z)) (SMP0077655); Cardiolipin Biosynthesis CL(16:0/22:6(4Z,7Z,10Z,13Z,16Z,19Z)/18:1(11Z)/16:0) (SMP0077656); Cardiolipin Biosynthesis CL(16:0/22:6(4Z,7Z,10Z,13Z,16Z,19Z)/18:1(11Z)/18:1(11Z)) (SMP0077657); Cardiolipin Biosynthesis CL(16:0/22:6(4Z,7Z,10Z,13Z,16Z,19Z)/18:1(11Z)/18:1(9Z)) (SMP0077658); Cardiolipin Biosynthesis CL(16:0/22:6(4Z,7Z,10Z,13Z,16Z,19Z)/18:1(11Z)/22:6(4Z,7Z,10Z,13Z,16Z,19Z)) (SMP0077659); Cardiolipin Biosynthesis CL(16:0/22:6(4Z,7Z,10Z,13Z,16Z,19Z)/18:1(9Z)/16:0) (SMP0077660); Cardiolipin Biosynthesis CL(16:0/22:6(4Z,7Z,10Z,13Z,16Z,19Z)/18:1(9Z)/18:1(11Z)) (SMP0077661); Cardiolipin Biosynthesis CL(16:0/22:6(4Z,7Z,10Z,13Z,16Z,19Z)/18:1(9Z)/18:1(9Z)) (SMP0077662); Cardiolipin Biosynthesis CL(16:0/22:6(4Z,7Z,10Z,13Z,16Z,19Z)/18:1(9Z)/22:6(4Z,7Z,10Z,13Z,16Z,19Z)) (SMP0077663); Cardiolipin Biosynthesis CL(16:0/22:6(4Z,7Z,10Z,13Z,16Z,19Z)/18:2(9Z,12Z)/16:0) (SMP0077664); Cardiolipin Biosynthesis CL(16:0/22:6(4Z,7Z,10Z,13Z,16Z,19Z)/18:2(9Z,12Z)/18:2(9Z,12Z)) (SMP0077665); Cardiolipin Biosynthesis CL(16:0/22:6(4Z,7Z,10Z,13Z,16Z,19Z)/18:2(9Z,12Z)/22:6(4Z,7Z,10Z,13Z,16Z,19Z)) (SMP0077666); Cardiolipin Biosynthesis CL(16:0/22:6(4Z,7Z,10Z,13Z,16Z,19Z)/20:4(5Z,8Z,11Z,14Z)/16:0) (SMP0077667); Cardiolipin Biosynthesis CL(16:0/22:6(4Z,7Z,10Z,13Z,16Z,19Z)/20:4(5Z,8Z,11Z,14Z)/20:4(5Z,8Z,11Z,14Z)) (SMP0077668); Cardiolipin Biosynthesis CL(16:0/22:6(4Z,7Z,10Z,13Z,16Z,19Z)/20:4(5Z,8Z,11Z,14Z)/22:6(4Z,7Z,10Z,13Z,16Z,19Z)) (SMP0077669); Cardiolipin Biosynthesis CL(16:0/22:6(4Z,7Z,10Z,13Z,16Z,19Z)/22:5(4Z,7Z,10Z,13Z,16Z)/16:0) (SMP0077670); Cardiolipin Biosynthesis CL(16:0/22:6(4Z,7Z,10Z,13Z,16Z,19Z)/22:5(4Z,7Z,10Z,13Z,16Z)/22:5(4Z,7Z,10Z,13Z,16Z)) (SMP0077671); Cardiolipin Biosynthesis CL(16:0/22:6(4Z,7Z,10Z,13Z,16Z,19Z)/22:5(4Z,7Z,10Z,13Z,16Z)/22:5(7Z,10Z,13Z,16Z,19Z)) (SMP0077672); Cardiolipin Biosynthesis CL(16:0/22:6(4Z,7Z,10Z,13Z,16Z,19Z)/22:5(4Z,7Z,10Z,13Z,16Z)/22:6(4Z,7Z,10Z,13Z,16Z,19Z)) (SMP0077673); Cardiolipin Biosynthesis CL(16:0/22:6(4Z,7Z,10Z,13Z,16Z,19Z)/22:5(7Z,10Z,13Z,16Z,19Z)/16:0) (SMP0077674); Cardiolipin Biosynthesis CL(16:0/22:6(4Z,7Z,10Z,13Z,16Z,19Z)/22:5(7Z,10Z,13Z,16Z,19Z)/22:5(4Z,7Z,10Z,13Z,16Z)) (SMP0077675); Cardiolipin Biosynthesis CL(16:0/22:6(4Z,7Z,10Z,13Z,16Z,19Z)/22:5(7Z,10Z,13Z,16Z,19Z)/22:5(7Z,10Z,13Z,16Z,19Z)) (SMP0077676); Cardiolipin Biosynthesis CL(16:0/22:6(4Z,7Z,10Z,13Z,16Z,19Z)/22:5(7Z,10Z,13Z,16Z,19Z)/22:6(4Z,7Z,10Z,13Z,16Z,19Z)) (SMP0077677); Cardiolipin Biosynthesis CL(16:0/22:6(4Z,7Z,10Z,13Z,16Z,19Z)/22:6(4Z,7Z,10Z,13Z,16Z,19Z)/16:0) (SMP0077678); Cardiolipin Biosynthesis CL(16:0/22:6(4Z,7Z,10Z,13Z,16Z,19Z)/22:6(4Z,7Z,10Z,13Z,16Z,19Z)/16:1(9Z)) (SMP0077679); Cardiolipin Biosynthesis CL(16:0/22:6(4Z,7Z,10Z,13Z,16Z,19Z)/22:6(4Z,7Z,10Z,13Z,16Z,19Z)/18:0) (SMP0077680); Cardiolipin Biosynthesis CL(16:0/22:6(4Z,7Z,10Z,13Z,16Z,19Z)/22:6(4Z,7Z,10Z,13Z,16Z,19Z)/18:1(11Z)) (SMP0077681); Cardiolipin Biosynthesis CL(16:0/22:6(4Z,7Z,10Z,13Z,16Z,19Z)/22:6(4Z,7Z,10Z,13Z,16Z,19Z)/18:1(9Z)) (SMP0077682); Cardiolipin Biosynthesis CL(16:0/22:6(4Z,7Z,10Z,13Z,16Z,19Z)/22:6(4Z,7Z,10Z,13Z,16Z,19Z)/18:2(9Z,12Z)) (SMP0077683); Cardiolipin Biosynthesis CL(16:0/22:6(4Z,7Z,10Z,13Z,16Z,19Z)/22:6(4Z,7Z,10Z,13Z,16Z,19Z)/20:4(5Z,8Z,11Z,14Z)) (SMP0077684); Cardiolipin Biosynthesis CL(16:0/22:6(4Z,7Z,10Z,13Z,16Z,19Z)/22:6(4Z,7Z,10Z,13Z,16Z,19Z)/22:5(4Z,7Z,10Z,13Z,16Z)) (SMP0077685); Cardiolipin Biosynthesis CL(16:0/22:6(4Z,7Z,10Z,13Z,16Z,19Z)/22:6(4Z,7Z,10Z,13Z,16Z,19Z)/22:5(7Z,10Z,13Z,16Z,19Z)) (SMP0077686); Cardiolipin Biosynthesis CL(16:0/22:6(4Z,7Z,10Z,13Z,16Z,19Z)/22:6(4Z,7Z,10Z,13Z,16Z,19Z)/22:6(4Z,7Z,10Z,13Z,16Z,19Z)) (SMP0077687); Cardiolipin Biosynthesis CL(16:1(9Z)/16:0/16:1(9Z)/16:0) (SMP0077688); Cardiolipin Biosynthesis CL(16:1(9Z)/16:0/16:1(9Z)/16:1(9Z)) (SMP0077689); Cardiolipin Biosynthesis CL(16:1(9Z)/16:0/16:1(9Z)/18:0) (SMP0077690); Cardiolipin Biosynthesis CL(16:1(9Z)/16:0/16:1(9Z)/18:1(11Z)) (SMP0077691); Cardiolipin Biosynthesis CL(16:1(9Z)/16:0/16:1(9Z)/18:1(9Z)) (SMP0077692); Cardiolipin Biosynthesis CL(16:1(9Z)/16:0/16:1(9Z)/18:2(9Z,12Z)) (SMP0077693); Cardiolipin Biosynthesis CL(16:1(9Z)/16:0/16:1(9Z)/20:4(5Z,8Z,11Z,14Z)) (SMP0077694); Cardiolipin Biosynthesis CL(16:1(9Z)/16:0/16:1(9Z)/22:5(4Z,7Z,10Z,13Z,16Z)) (SMP0077695); Cardiolipin Biosynthesis CL(16:1(9Z)/16:0/16:1(9Z)/22:5(7Z,10Z,13Z,16Z,19Z)) (SMP0077696); Cardiolipin Biosynthesis CL(16:1(9Z)/16:0/16:1(9Z)/22:6(4Z,7Z,10Z,13Z,16Z,19Z)) (SMP0077697); Cardiolipin Biosynthesis CL(16:1(9Z)/16:0/18:1(11Z)/16:0) (SMP0077698); Cardiolipin Biosynthesis CL(16:1(9Z)/16:0/18:1(11Z)/16:1(9Z)) (SMP0077699); Cardiolipin Biosynthesis CL(16:1(9Z)/16:0/18:1(11Z)/18:1(11Z)) (SMP0077700); Cardiolipin Biosynthesis CL(16:1(9Z)/16:0/18:1(11Z)/18:1(9Z)) (SMP0077701); Cardiolipin Biosynthesis CL(16:1(9Z)/16:0/18:1(9Z)/16:0) (SMP0077702); Cardiolipin Biosynthesis CL(16:1(9Z)/16:0/18:1(9Z)/16:1(9Z)) (SMP0077703); Cardiolipin Biosynthesis CL(16:1(9Z)/16:0/18:1(9Z)/18:1(11Z)) (SMP0077704); Cardiolipin Biosynthesis CL(16:1(9Z)/16:0/18:1(9Z)/18:1(9Z)) (SMP0077705); Cardiolipin Biosynthesis CL(16:1(9Z)/16:0/18:2(9Z,12Z)/16:0) (SMP0077706); Cardiolipin Biosynthesis CL(16:1(9Z)/16:0/18:2(9Z,12Z)/16:1(9Z)) (SMP0077707); Cardiolipin Biosynthesis CL(16:1(9Z)/16:0/18:2(9Z,12Z)/18:2(9Z,12Z)) (SMP0077708); Cardiolipin Biosynthesis CL(16:1(9Z)/16:0/20:4(5Z,8Z,11Z,14Z)/16:0) (SMP0077709); Cardiolipin Biosynthesis CL(16:1(9Z)/16:0/20:4(5Z,8Z,11Z,14Z)/16:1(9Z)) (SMP0077710); Cardiolipin Biosynthesis CL(16:1(9Z)/16:0/20:4(5Z,8Z,11Z,14Z)/20:4(5Z,8Z,11Z,14Z)) (SMP0077711); Cardiolipin Biosynthesis CL(16:1(9Z)/16:0/22:5(4Z,7Z,10Z,13Z,16Z)/16:0) (SMP0077712); Cardiolipin Biosynthesis CL(16:1(9Z)/16:0/22:5(4Z,7Z,10Z,13Z,16Z)/16:1(9Z)) (SMP0077713); Cardiolipin Biosynthesis CL(16:1(9Z)/16:0/22:5(4Z,7Z,10Z,13Z,16Z)/22:5(4Z,7Z,10Z,13Z,16Z)) (SMP0077714); Cardiolipin Biosynthesis CL(16:1(9Z)/16:0/22:5(4Z,7Z,10Z,13Z,16Z)/22:5(7Z,10Z,13Z,16Z,19Z)) (SMP0077715); Cardiolipin Biosynthesis CL(16:1(9Z)/16:0/22:5(7Z,10Z,13Z,16Z,19Z)/16:0) (SMP0077716); Cardiolipin Biosynthesis CL(16:1(9Z)/16:0/22:5(7Z,10Z,13Z,16Z,19Z)/16:1(9Z)) (SMP0077717); Cardiolipin Biosynthesis CL(16:1(9Z)/16:0/22:5(7Z,10Z,13Z,16Z,19Z)/22:5(4Z,7Z,10Z,13Z,16Z)) (SMP0077718); Cardiolipin Biosynthesis CL(16:1(9Z)/16:0/22:5(7Z,10Z,13Z,16Z,19Z)/22:5(7Z,10Z,13Z,16Z,19Z)) (SMP0077719); Cardiolipin Biosynthesis CL(16:1(9Z)/16:0/22:6(4Z,7Z,10Z,13Z,16Z,19Z)/16:0) (SMP0077720); Cardiolipin Biosynthesis CL(16:1(9Z)/16:0/22:6(4Z,7Z,10Z,13Z,16Z,19Z)/16:1(9Z)) (SMP0077721); Cardiolipin Biosynthesis CL(16:1(9Z)/16:0/22:6(4Z,7Z,10Z,13Z,16Z,19Z)/22:6(4Z,7Z,10Z,13Z,16Z,19Z)) (SMP0077722); Cardiolipin Biosynthesis CL(16:1(9Z)/16:1(9Z)/16:1(9Z)/16:1(9Z)) (SMP0077723); Cardiolipin Biosynthesis CL(16:1(9Z)/16:1(9Z)/16:1(9Z)/18:1(11Z)) (SMP0077724); Cardiolipin Biosynthesis CL(16:1(9Z)/16:1(9Z)/16:1(9Z)/18:1(9Z)) (SMP0077725); Cardiolipin Biosynthesis CL(16:1(9Z)/16:1(9Z)/16:1(9Z)/18:2(9Z,12Z)) (SMP0077726); Cardiolipin Biosynthesis CL(16:1(9Z)/16:1(9Z)/16:1(9Z)/20:4(5Z,8Z,11Z,14Z)) (SMP0077727); Cardiolipin Biosynthesis CL(16:1(9Z)/16:1(9Z)/16:1(9Z)/22:5(4Z,7Z,10Z,13Z,16Z)) (SMP0077728); Cardiolipin Biosynthesis CL(16:1(9Z)/16:1(9Z)/16:1(9Z)/22:5(7Z,10Z,13Z,16Z,19Z)) (SMP0077729); Cardiolipin Biosynthesis CL(16:1(9Z)/16:1(9Z)/16:1(9Z)/22:6(4Z,7Z,10Z,13Z,16Z,19Z)) (SMP0077730); Cardiolipin Biosynthesis CL(16:1(9Z)/16:1(9Z)/18:1(11Z)/16:0) (SMP0077731); Cardiolipin Biosynthesis CL(16:1(9Z)/16:1(9Z)/18:1(11Z)/16:1(9Z)) (SMP0077732); Cardiolipin Biosynthesis CL(16:1(9Z)/16:1(9Z)/18:1(11Z)/18:0) (SMP0077733); Cardiolipin Biosynthesis CL(16:1(9Z)/16:1(9Z)/18:1(11Z)/18:1(11Z)) (SMP0077734); Cardiolipin Biosynthesis CL(16:1(9Z)/16:1(9Z)/18:1(11Z)/18:1(9Z)) (SMP0077735); Cardiolipin Biosynthesis CL(16:1(9Z)/16:1(9Z)/18:1(11Z)/18:2(9Z,12Z)) (SMP0077736); Cardiolipin Biosynthesis CL(16:1(9Z)/16:1(9Z)/18:1(11Z)/20:4(5Z,8Z,11Z,14Z)) (SMP0077737); Cardiolipin Biosynthesis CL(16:1(9Z)/16:1(9Z)/18:1(11Z)/22:5(4Z,7Z,10Z,13Z,16Z)) (SMP0077738); Cardiolipin Biosynthesis CL(16:1(9Z)/16:1(9Z)/18:1(11Z)/22:5(7Z,10Z,13Z,16Z,19Z)) (SMP0077739); Cardiolipin Biosynthesis CL(16:1(9Z)/16:1(9Z)/18:1(11Z)/22:6(4Z,7Z,10Z,13Z,16Z,19Z)) (SMP0077740); Cardiolipin Biosynthesis CL(16:1(9Z)/16:1(9Z)/18:1(9Z)/16:0) (SMP0077741); Cardiolipin Biosynthesis CL(16:1(9Z)/16:1(9Z)/18:1(9Z)/16:1(9Z)) (SMP0077742); Cardiolipin Biosynthesis CL(16:1(9Z)/16:1(9Z)/18:1(9Z)/18:0) (SMP0077743); Cardiolipin Biosynthesis CL(16:1(9Z)/16:1(9Z)/18:1(9Z)/18:1(11Z)) (SMP0077744); Cardiolipin Biosynthesis CL(16:1(9Z)/16:1(9Z)/18:1(9Z)/18:1(9Z)) (SMP0077745); Cardiolipin Biosynthesis CL(16:1(9Z)/16:1(9Z)/18:1(9Z)/18:2(9Z,12Z)) (SMP0077746); Cardiolipin Biosynthesis CL(16:1(9Z)/16:1(9Z)/18:1(9Z)/20:4(5Z,8Z,11Z,14Z)) (SMP0077747); Cardiolipin Biosynthesis CL(16:1(9Z)/16:1(9Z)/18:1(9Z)/22:5(4Z,7Z,10Z,13Z,16Z)) (SMP0077748); Cardiolipin Biosynthesis CL(16:1(9Z)/16:1(9Z)/18:1(9Z)/22:5(7Z,10Z,13Z,16Z,19Z)) (SMP0077749); Cardiolipin Biosynthesis CL(16:1(9Z)/16:1(9Z)/18:1(9Z)/22:6(4Z,7Z,10Z,13Z,16Z,19Z)) (SMP0077750); Cardiolipin Biosynthesis CL(16:1(9Z)/16:1(9Z)/18:2(9Z,12Z)/16:0) (SMP0077751); Cardiolipin Biosynthesis CL(16:1(9Z)/16:1(9Z)/18:2(9Z,12Z)/16:1(9Z)) (SMP0077752); Cardiolipin Biosynthesis CL(16:1(9Z)/16:1(9Z)/18:2(9Z,12Z)/18:0) (SMP0077753); Cardiolipin Biosynthesis CL(16:1(9Z)/16:1(9Z)/18:2(9Z,12Z)/18:1(11Z)) (SMP0077754); Cardiolipin Biosynthesis CL(16:1(9Z)/16:1(9Z)/18:2(9Z,12Z)/18:1(9Z)) (SMP0077755); Cardiolipin Biosynthesis CL(16:1(9Z)/16:1(9Z)/18:2(9Z,12Z)/18:2(9Z,12Z)) (SMP0077756); Cardiolipin Biosynthesis CL(16:1(9Z)/16:1(9Z)/18:2(9Z,12Z)/20:4(5Z,8Z,11Z,14Z)) (SMP0077757); Cardiolipin Biosynthesis CL(16:1(9Z)/16:1(9Z)/18:2(9Z,12Z)/22:5(4Z,7Z,10Z,13Z,16Z)) (SMP0077758); Cardiolipin Biosynthesis CL(16:1(9Z)/16:1(9Z)/18:2(9Z,12Z)/22:5(7Z,10Z,13Z,16Z,19Z)) (SMP0077759); Cardiolipin Biosynthesis CL(16:1(9Z)/16:1(9Z)/18:2(9Z,12Z)/22:6(4Z,7Z,10Z,13Z,16Z,19Z)) (SMP0077760); Cardiolipin Biosynthesis CL(16:1(9Z)/16:1(9Z)/20:4(5Z,8Z,11Z,14Z)/16:0) (SMP0077761); Cardiolipin Biosynthesis CL(16:1(9Z)/16:1(9Z)/20:4(5Z,8Z,11Z,14Z)/16:1(9Z)) (SMP0077762); Cardiolipin Biosynthesis CL(16:1(9Z)/16:1(9Z)/20:4(5Z,8Z,11Z,14Z)/18:0) (SMP0077763); Cardiolipin Biosynthesis CL(16:1(9Z)/16:1(9Z)/20:4(5Z,8Z,11Z,14Z)/18:1(11Z)) (SMP0077764); Cardiolipin Biosynthesis CL(16:1(9Z)/16:1(9Z)/20:4(5Z,8Z,11Z,14Z)/18:1(9Z)) (SMP0077765); Cardiolipin Biosynthesis CL(16:1(9Z)/16:1(9Z)/20:4(5Z,8Z,11Z,14Z)/18:2(9Z,12Z)) (SMP0077766); Cardiolipin Biosynthesis CL(16:1(9Z)/16:1(9Z)/20:4(5Z,8Z,11Z,14Z)/20:4(5Z,8Z,11Z,14Z)) (SMP0077767); Cardiolipin Biosynthesis CL(16:1(9Z)/16:1(9Z)/20:4(5Z,8Z,11Z,14Z)/22:5(4Z,7Z,10Z,13Z,16Z)) (SMP0077768); Cardiolipin Biosynthesis CL(16:1(9Z)/16:1(9Z)/20:4(5Z,8Z,11Z,14Z)/22:5(7Z,10Z,13Z,16Z,19Z)) (SMP0077769); Cardiolipin Biosynthesis CL(16:1(9Z)/16:1(9Z)/20:4(5Z,8Z,11Z,14Z)/22:6(4Z,7Z,10Z,13Z,16Z,19Z)) (SMP0077770); Cardiolipin Biosynthesis CL(16:1(9Z)/16:1(9Z)/22:5(4Z,7Z,10Z,13Z,16Z)/16:0) (SMP0077771); Cardiolipin Biosynthesis CL(16:1(9Z)/16:1(9Z)/22:5(4Z,7Z,10Z,13Z,16Z)/16:1(9Z)) (SMP0077772); Cardiolipin Biosynthesis CL(16:1(9Z)/16:1(9Z)/22:5(4Z,7Z,10Z,13Z,16Z)/18:0) (SMP0077773); Cardiolipin Biosynthesis CL(16:1(9Z)/16:1(9Z)/22:5(4Z,7Z,10Z,13Z,16Z)/18:1(11Z)) (SMP0077774); Cardiolipin Biosynthesis CL(16:1(9Z)/16:1(9Z)/22:5(4Z,7Z,10Z,13Z,16Z)/18:1(9Z)) (SMP0077775); Cardiolipin Biosynthesis CL(16:1(9Z)/16:1(9Z)/22:5(4Z,7Z,10Z,13Z,16Z)/18:2(9Z,12Z)) (SMP0077776); Cardiolipin Biosynthesis CL(16:1(9Z)/16:1(9Z)/22:5(4Z,7Z,10Z,13Z,16Z)/20:4(5Z,8Z,11Z,14Z)) (SMP0077777); Cardiolipin Biosynthesis CL(16:1(9Z)/16:1(9Z)/22:5(4Z,7Z,10Z,13Z,16Z)/22:5(4Z,7Z,10Z,13Z,16Z)) (SMP0077778); Cardiolipin Biosynthesis CL(16:1(9Z)/16:1(9Z)/22:5(4Z,7Z,10Z,13Z,16Z)/22:5(7Z,10Z,13Z,16Z,19Z)) (SMP0077779); Cardiolipin Biosynthesis CL(16:1(9Z)/16:1(9Z)/22:5(4Z,7Z,10Z,13Z,16Z)/22:6(4Z,7Z,10Z,13Z,16Z,19Z)) (SMP0077780); Cardiolipin Biosynthesis CL(16:1(9Z)/16:1(9Z)/22:5(7Z,10Z,13Z,16Z,19Z)/16:0) (SMP0077781); Cardiolipin Biosynthesis CL(16:1(9Z)/16:1(9Z)/22:5(7Z,10Z,13Z,16Z,19Z)/16:1(9Z)) (SMP0077782); Cardiolipin Biosynthesis CL(16:1(9Z)/16:1(9Z)/22:5(7Z,10Z,13Z,16Z,19Z)/18:0) (SMP0077783); Cardiolipin Biosynthesis CL(16:1(9Z)/16:1(9Z)/22:5(7Z,10Z,13Z,16Z,19Z)/18:1(11Z)) (SMP0077784); Cardiolipin Biosynthesis CL(16:1(9Z)/16:1(9Z)/22:5(7Z,10Z,13Z,16Z,19Z)/18:1(9Z)) (SMP0077785); Cardiolipin Biosynthesis CL(16:1(9Z)/16:1(9Z)/22:5(7Z,10Z,13Z,16Z,19Z)/18:2(9Z,12Z)) (SMP0077786); Cardiolipin Biosynthesis CL(16:1(9Z)/16:1(9Z)/22:5(7Z,10Z,13Z,16Z,19Z)/20:4(5Z,8Z,11Z,14Z)) (SMP0077787); Cardiolipin Biosynthesis CL(16:1(9Z)/16:1(9Z)/22:5(7Z,10Z,13Z,16Z,19Z)/22:5(4Z,7Z,10Z,13Z,16Z)) (SMP0077788); Cardiolipin Biosynthesis CL(16:1(9Z)/16:1(9Z)/22:5(7Z,10Z,13Z,16Z,19Z)/22:5(7Z,10Z,13Z,16Z,19Z)) (SMP0077789); Cardiolipin Biosynthesis CL(16:1(9Z)/16:1(9Z)/22:5(7Z,10Z,13Z,16Z,19Z)/22:6(4Z,7Z,10Z,13Z,16Z,19Z)) (SMP0077790); Cardiolipin Biosynthesis CL(16:1(9Z)/16:1(9Z)/22:6(4Z,7Z,10Z,13Z,16Z,19Z)/16:0) (SMP0077791); Cardiolipin Biosynthesis CL(16:1(9Z)/16:1(9Z)/22:6(4Z,7Z,10Z,13Z,16Z,19Z)/16:1(9Z)) (SMP0077792); Cardiolipin Biosynthesis CL(16:1(9Z)/16:1(9Z)/22:6(4Z,7Z,10Z,13Z,16Z,19Z)/18:0) (SMP0077793); Cardiolipin Biosynthesis CL(16:1(9Z)/16:1(9Z)/22:6(4Z,7Z,10Z,13Z,16Z,19Z)/18:1(11Z)) (SMP0077794); Cardiolipin Biosynthesis CL(16:1(9Z)/16:1(9Z)/22:6(4Z,7Z,10Z,13Z,16Z,19Z)/18:1(9Z)) (SMP0077795); Cardiolipin Biosynthesis CL(16:1(9Z)/16:1(9Z)/22:6(4Z,7Z,10Z,13Z,16Z,19Z)/18:2(9Z,12Z)) (SMP0077796); Cardiolipin Biosynthesis CL(16:1(9Z)/16:1(9Z)/22:6(4Z,7Z,10Z,13Z,16Z,19Z)/20:4(5Z,8Z,11Z,14Z)) (SMP0077797); Cardiolipin Biosynthesis CL(16:1(9Z)/16:1(9Z)/22:6(4Z,7Z,10Z,13Z,16Z,19Z)/22:5(4Z,7Z,10Z,13Z,16Z)) (SMP0077798); Cardiolipin Biosynthesis CL(16:1(9Z)/16:1(9Z)/22:6(4Z,7Z,10Z,13Z,16Z,19Z)/22:5(7Z,10Z,13Z,16Z,19Z)) (SMP0077799); Cardiolipin Biosynthesis CL(16:1(9Z)/16:1(9Z)/22:6(4Z,7Z,10Z,13Z,16Z,19Z)/22:6(4Z,7Z,10Z,13Z,16Z,19Z)) (SMP0077800); Cardiolipin Biosynthesis CL(16:1(9Z)/18:0/16:1(9Z)/16:1(9Z)) (SMP0077801); Cardiolipin Biosynthesis CL(16:1(9Z)/18:0/16:1(9Z)/18:0) (SMP0077802); Cardiolipin Biosynthesis CL(16:1(9Z)/18:0/16:1(9Z)/18:1(11Z)) (SMP0077803); Cardiolipin Biosynthesis CL(16:1(9Z)/18:0/16:1(9Z)/18:1(9Z)) (SMP0077804); Cardiolipin Biosynthesis CL(16:1(9Z)/18:0/16:1(9Z)/18:2(9Z,12Z)) (SMP0077805); Cardiolipin Biosynthesis CL(16:1(9Z)/18:0/16:1(9Z)/20:4(5Z,8Z,11Z,14Z)) (SMP0077806); Cardiolipin Biosynthesis CL(16:1(9Z)/18:0/16:1(9Z)/22:5(4Z,7Z,10Z,13Z,16Z)) (SMP0077807); Cardiolipin Biosynthesis CL(16:1(9Z)/18:0/16:1(9Z)/22:5(7Z,10Z,13Z,16Z,19Z)) (SMP0077808); Cardiolipin Biosynthesis CL(16:1(9Z)/18:0/16:1(9Z)/22:6(4Z,7Z,10Z,13Z,16Z,19Z)) (SMP0077809); Cardiolipin Biosynthesis CL(16:1(9Z)/18:0/18:1(11Z)/16:1(9Z)) (SMP0077810); Cardiolipin Biosynthesis CL(16:1(9Z)/18:0/18:1(11Z)/18:0) (SMP0077811); Cardiolipin Biosynthesis CL(16:1(9Z)/18:0/18:1(11Z)/18:1(11Z)) (SMP0077812); Cardiolipin Biosynthesis CL(16:1(9Z)/18:0/18:1(11Z)/18:1(9Z)) (SMP0077813); Cardiolipin Biosynthesis CL(16:1(9Z)/18:0/18:1(9Z)/16:1(9Z)) (SMP0077814); Cardiolipin Biosynthesis CL(16:1(9Z)/18:0/18:1(9Z)/18:0) (SMP0077815); Cardiolipin Biosynthesis CL(16:1(9Z)/18:0/18:1(9Z)/18:1(11Z)) (SMP0077816); Cardiolipin Biosynthesis CL(16:1(9Z)/18:0/18:1(9Z)/18:1(9Z)) (SMP0077817); Cardiolipin Biosynthesis CL(16:1(9Z)/18:0/18:2(9Z,12Z)/16:1(9Z)) (SMP0077818); Cardiolipin Biosynthesis CL(16:1(9Z)/18:0/18:2(9Z,12Z)/18:0) (SMP0077819); Cardiolipin Biosynthesis CL(16:1(9Z)/18:0/18:2(9Z,12Z)/18:2(9Z,12Z)) (SMP0077820); Cardiolipin Biosynthesis CL(16:1(9Z)/18:0/20:4(5Z,8Z,11Z,14Z)/16:1(9Z)) (SMP0077821); Cardiolipin Biosynthesis CL(16:1(9Z)/18:0/20:4(5Z,8Z,11Z,14Z)/18:0) (SMP0077822); Cardiolipin Biosynthesis CL(16:1(9Z)/18:0/20:4(5Z,8Z,11Z,14Z)/20:4(5Z,8Z,11Z,14Z)) (SMP0077823); Cardiolipin Biosynthesis CL(16:1(9Z)/18:0/22:5(4Z,7Z,10Z,13Z,16Z)/16:1(9Z)) (SMP0077824); Cardiolipin Biosynthesis CL(16:1(9Z)/18:0/22:5(4Z,7Z,10Z,13Z,16Z)/18:0) (SMP0077825); Cardiolipin Biosynthesis CL(16:1(9Z)/18:0/22:5(4Z,7Z,10Z,13Z,16Z)/22:5(4Z,7Z,10Z,13Z,16Z)) (SMP0077826); Cardiolipin Biosynthesis CL(16:1(9Z)/18:0/22:5(4Z,7Z,10Z,13Z,16Z)/22:5(7Z,10Z,13Z,16Z,19Z)) (SMP0077827); Cardiolipin Biosynthesis CL(16:1(9Z)/18:0/22:5(7Z,10Z,13Z,16Z,19Z)/16:1(9Z)) (SMP0077828); Cardiolipin Biosynthesis CL(16:1(9Z)/18:0/22:5(7Z,10Z,13Z,16Z,19Z)/18:0) (SMP0077829); Cardiolipin Biosynthesis CL(16:1(9Z)/18:0/22:5(7Z,10Z,13Z,16Z,19Z)/22:5(4Z,7Z,10Z,13Z,16Z)) (SMP0077830); Cardiolipin Biosynthesis CL(16:1(9Z)/18:0/22:5(7Z,10Z,13Z,16Z,19Z)/22:5(7Z,10Z,13Z,16Z,19Z)) (SMP0077831); Cardiolipin Biosynthesis CL(16:1(9Z)/18:0/22:6(4Z,7Z,10Z,13Z,16Z,19Z)/16:1(9Z)) (SMP0077832); Cardiolipin Biosynthesis CL(16:1(9Z)/18:0/22:6(4Z,7Z,10Z,13Z,16Z,19Z)/18:0) (SMP0077833); Cardiolipin Biosynthesis CL(16:1(9Z)/18:0/22:6(4Z,7Z,10Z,13Z,16Z,19Z)/22:6(4Z,7Z,10Z,13Z,16Z,19Z)) (SMP0077834); Cardiolipin Biosynthesis CL(16:1(9Z)/18:1(11Z)/16:1(9Z)/18:1(11Z)) (SMP0077835); Cardiolipin Biosynthesis CL(16:1(9Z)/18:1(11Z)/16:1(9Z)/18:1(9Z)) (SMP0077836); Cardiolipin Biosynthesis CL(16:1(9Z)/18:1(11Z)/16:1(9Z)/18:2(9Z,12Z)) (SMP0077837); Cardiolipin Biosynthesis CL(16:1(9Z)/18:1(11Z)/16:1(9Z)/20:4(5Z,8Z,11Z,14Z)) (SMP0077838); Cardiolipin Biosynthesis CL(16:1(9Z)/18:1(11Z)/16:1(9Z)/22:5(4Z,7Z,10Z,13Z,16Z)) (SMP0077839); Cardiolipin Biosynthesis CL(16:1(9Z)/18:1(11Z)/16:1(9Z)/22:5(7Z,10Z,13Z,16Z,19Z)) (SMP0077840); Cardiolipin Biosynthesis CL(16:1(9Z)/18:1(11Z)/16:1(9Z)/22:6(4Z,7Z,10Z,13Z,16Z,19Z)) (SMP0077841); Cardiolipin Biosynthesis CL(16:1(9Z)/18:1(11Z)/18:1(11Z)/16:0) (SMP0077842); Cardiolipin Biosynthesis CL(16:1(9Z)/18:1(11Z)/18:1(11Z)/16:1(9Z)) (SMP0077843); Cardiolipin Biosynthesis CL(16:1(9Z)/18:1(11Z)/18:1(11Z)/18:0) (SMP0077844); Cardiolipin Biosynthesis CL(16:1(9Z)/18:1(11Z)/18:1(11Z)/18:1(11Z)) (SMP0077845); Cardiolipin Biosynthesis CL(16:1(9Z)/18:1(11Z)/18:1(11Z)/18:1(9Z)) (SMP0077846); Cardiolipin Biosynthesis CL(16:1(9Z)/18:1(11Z)/18:1(11Z)/18:2(9Z,12Z)) (SMP0077847); Cardiolipin Biosynthesis CL(16:1(9Z)/18:1(11Z)/18:1(11Z)/20:4(5Z,8Z,11Z,14Z)) (SMP0077848); Cardiolipin Biosynthesis CL(16:1(9Z)/18:1(11Z)/18:1(11Z)/22:5(4Z,7Z,10Z,13Z,16Z)) (SMP0077849); Cardiolipin Biosynthesis CL(16:1(9Z)/18:1(11Z)/18:1(11Z)/22:5(7Z,10Z,13Z,16Z,19Z)) (SMP0077850); Cardiolipin Biosynthesis CL(16:1(9Z)/18:1(11Z)/18:1(11Z)/22:6(4Z,7Z,10Z,13Z,16Z,19Z)) (SMP0077851); Cardiolipin Biosynthesis CL(16:1(9Z)/18:1(11Z)/18:1(9Z)/16:0) (SMP0077852); Cardiolipin Biosynthesis CL(16:1(9Z)/18:1(11Z)/18:1(9Z)/16:1(9Z)) (SMP0077853); Cardiolipin Biosynthesis CL(16:1(9Z)/18:1(11Z)/18:1(9Z)/18:0) (SMP0077854); Cardiolipin Biosynthesis CL(16:1(9Z)/18:1(11Z)/18:1(9Z)/18:1(11Z)) (SMP0077855); Cardiolipin Biosynthesis CL(16:1(9Z)/18:1(11Z)/18:1(9Z)/18:1(9Z)) (SMP0077856); Cardiolipin Biosynthesis CL(16:1(9Z)/18:1(11Z)/18:1(9Z)/18:2(9Z,12Z)) (SMP0077857); Cardiolipin Biosynthesis CL(16:1(9Z)/18:1(11Z)/18:1(9Z)/20:4(5Z,8Z,11Z,14Z)) (SMP0077858); Cardiolipin Biosynthesis CL(16:1(9Z)/18:1(11Z)/18:1(9Z)/22:5(4Z,7Z,10Z,13Z,16Z)) (SMP0077859); Cardiolipin Biosynthesis CL(16:1(9Z)/18:1(11Z)/18:1(9Z)/22:5(7Z,10Z,13Z,16Z,19Z)) (SMP0077860); Cardiolipin Biosynthesis CL(16:1(9Z)/18:1(11Z)/18:1(9Z)/22:6(4Z,7Z,10Z,13Z,16Z,19Z)) (SMP0077861); Cardiolipin Biosynthesis CL(16:1(9Z)/18:1(11Z)/18:2(9Z,12Z)/16:1(9Z)) (SMP0077862); Cardiolipin Biosynthesis CL(16:1(9Z)/18:1(11Z)/18:2(9Z,12Z)/18:1(11Z)) (SMP0077863); Cardiolipin Biosynthesis CL(16:1(9Z)/18:1(11Z)/18:2(9Z,12Z)/18:1(9Z)) (SMP0077864); Cardiolipin Biosynthesis CL(16:1(9Z)/18:1(11Z)/18:2(9Z,12Z)/18:2(9Z,12Z)) (SMP0077865); Cardiolipin Biosynthesis CL(16:1(9Z)/18:1(11Z)/20:4(5Z,8Z,11Z,14Z)/16:1(9Z)) (SMP0077866); Cardiolipin Biosynthesis CL(16:1(9Z)/18:1(11Z)/20:4(5Z,8Z,11Z,14Z)/18:1(11Z)) (SMP0077867); Cardiolipin Biosynthesis CL(16:1(9Z)/18:1(11Z)/20:4(5Z,8Z,11Z,14Z)/18:1(9Z)) (SMP0077868); Cardiolipin Biosynthesis CL(16:1(9Z)/18:1(11Z)/20:4(5Z,8Z,11Z,14Z)/20:4(5Z,8Z,11Z,14Z)) (SMP0077869); Cardiolipin Biosynthesis CL(16:1(9Z)/18:1(11Z)/22:5(4Z,7Z,10Z,13Z,16Z)/16:1(9Z)) (SMP0077870); Cardiolipin Biosynthesis CL(16:1(9Z)/18:1(11Z)/22:5(4Z,7Z,10Z,13Z,16Z)/18:1(11Z)) (SMP0077871)